Organism: Halorhodospira halophila (strain DSM 244 / SL1) (Ectothiorhodospira halophila (strain DSM 244 / SL1))

Sub-pathway: D-glyceraldehyde 3-phosphate from glycerone phosphate
Step 1 of 1: Triosephosphate isomerase, gene tpiA (Hhal_1767), UniProt A1WXW9, EC 5.3.1.1
  D-glyceraldehyde 3-phosphate = dihydroxyacetone phosphate [RHEA:18585]
  Location: Cytoplasm
  Evidence for the pathway: by sequence model

Sub-pathway: pyruvate from D-glyceraldehyde 3-phosphate
Step 2 of 5: Phosphoglycerate kinase, gene pgk (Hhal_1041), UniProt A1WVV5, EC 2.7.2.3
  (2R)-3-phosphoglycerate + ATP = (2R)-3-phospho-glyceroyl phosphate + ADP [RHEA:14801]
  Location: Cytoplasm
  Evidence for the pathway: by sequence model
Step 3 of 5: 2,3-bisphosphoglycerate-dependent phosphoglycerate mutase, gene gpmA (Hhal_1264), UniProt A1WWH7, EC 5.4.2.11
  (2R)-2-phosphoglycerate = (2R)-3-phosphoglycerate [RHEA:15901]
  Function: Catalyzes the interconversion of 2-phosphoglycerate and 3-phosphoglycerate.
  Evidence for the pathway: by sequence model
Step 4 of 5: Enolase, gene eno (Hhal_1437), UniProt A1WWZ2, EC 4.2.1.11
  (2R)-2-phosphoglycerate = phosphoenolpyruvate + H2O [RHEA:10164]
  Cofactors: Mg(2+)
  Location: Cytoplasm. Secreted. Cell surface
  Function: Catalyzes the reversible conversion of 2-phosphoglycerate (2-PG) into phosphoenolpyruvate (PEP). It is essential for the degradation of carbohydrates via glycolysis.
  Evidence for the pathway: by sequence model

Pathway: glycolysis (carbohydrate degradation) in Halorhodospira halophila (strain DSM 244 / SL1) (Ectothiorhodospira halophila (strain DSM 244 / SL1)).
